Atrazine degradation in Pseudomonas putida
Subsystem of Nogales2020 - Genome-scale metabolic network of Pseudomonas putida (iJN1462) (BioModels BIOMD0000001093), a genome-scale metabolic model of Pseudomonas putida. It holds 1 reaction and 8 genes.
The model assigns no subsystems; reactions are grouped by the KEGG pathway of their KEGG reaction, so a group may be only a fragment of its pathway.

- H2O + 2 H+ + Urea → CO2 + 2 Ammonium in the cytosol. Urease (EC 3.5.1.5), encoded by ureA [PP_2843] and ureB [PP_2844] and ureC [PP_2845] and ureD [PP_2842] and ureE [PP_2846] and ureF [PP_2848] and ureG [PP_2849] and ureJ [PP_2847].